P1B P-type ATPases: Cu+-ATPases
Organism: Homo sapiens
Source: scConnect, family

Members (2):
ATP7A, ATP7B